Increase, Pollen abnormal leads to Decrease, Reproduction
Key event relationship 2555, AOP-Wiki
Upstream event: Increase, Pollen abnormal
Downstream event: Decrease, Reproduction

Part of:
- Deposition of ionising energy leads to population decline via pollen abnormal (AOP 435)